WD repeat domain containing
Organism: Homo sapiens
Source: HGNC, mainclass

Members (270):
1. AAAS, AAMP, AHI1, AMBRA1, APAF1, ARPC1A, ARPC1B, ATG16L1, ATG16L2, BCAS3, BOP1, BTRC, BUB3, CDC20, CDC20B, CDC40, CFAP251, CFAP337, CFAP43, CFAP44, CFAP52, CFAP57, CHAF1B, CIAO1, COP1, COPA, COPB2, CORO1A, CORO1B, CORO1C, CORO2A, CORO2B, CORO6, CORO7, CSTF1, DAW1, DCAF10, DCAF11, DCAF12, DCAF12L1, DCAF12L2, DCAF13, DCAF4, DCAF4L1, DCAF4L2, DCAF5, DCAF6, DCAF7, DCAF8, DCAF8L1
2. DCAF8L2, DDB2, DENND3, DMWD, DMXL1, DMXL2, DNAAF10, DNAI1, DNAI2, DNAI3, DNAI4, DPH7, DTL, DYNC1I1, DYNC1I2, DYNC2I1, DYNC2I2, EDC4, EED, EIF2A, EIF3I, EIPR1, ELP2, EML1, EML2, EML3, EML4, EML5, EML6, ERCC8, FBXW10, FBXW10B, FBXW11, FBXW12, FBXW2, FBXW4, FBXW5, FBXW7, FBXW8, FBXW9, FZR1, GEMIN5, GNB1, GNB1L, GNB2, GNB3, GNB4, GNB5, GRWD1, GTF3C2
3. HERC1, HIRA, HPS5, IFT122, IFT140, IFT172, IFT80, KATNB1, KCTD3, KIF21A, KIF21B, LLGL1, LLGL2, LRBA, LRWD1, LYST, MAPKBP1, MED16, MIOS, MLST8, NBEA, NBEAL1, NBEAL2, NEDD1, NLE1, NOL10, NSMAF, NUP37, NUP43, NWD1, NWD2, PAAF1, PAFAH1B1, PAK1IP1, PALB2, PAN2, PEX7, PIK3R4, PLAA, PLRG1, POC1A, POC1B, PPP2R2A, PPP2R2B, PPP2R2C, PPP2R2D, PPWD1, PREB, PRPF19, PRPF4
4. PWP1, PWP2, RACK1, RAE1, RBBP4, RBBP5, RBBP7, RFWD3, RIC1, RMC1, RPTOR, RRP9, SCAP, SEC13, SEC31A, SEC31B, SEH1L, SHKBP1, SKIC8, SMU1, SNRNP40, SPAG16, STRAP, STRN, STRN3, STRN4, STXBP5, STXBP5L, TAF5, TAF5L, TBC1D31, TBL1X, TBL1XR1, TBL1Y, TBL2, TBL3, TEP1, THOC3, THOC6, TLE1, TLE2, TLE3, TLE4, TLE6, TLE7, TRAF7, TULP4, UTP15, UTP18, UTP4
5. WDFY1, WDFY2, WDFY3, WDFY4, WDHD1, WDR1, WDR11, WDR12, WDR13, WDR17, WDR18, WDR19, WDR20, WDR24, WDR25, WDR26, WDR27, WDR3, WDR31, WDR33, WDR35, WDR36, WDR37, WDR38, WDR4, WDR41, WDR43, WDR44, WDR45, WDR45B, WDR46, WDR47, WDR48, WDR5, WDR53, WDR54, WDR55, WDR59, WDR5B, WDR6, WDR62, WDR64, WDR7, WDR70, WDR72, WDR73, WDR74, WDR75, WDR76, WDR77
6. WDR81, WDR82, WDR83, WDR86, WDR87, WDR88, WDR89, WDR90, WDR91, WDR93, WDR97, WDSUB1, WDTC1, WIPI1, WIPI2, WRAP53, WRAP73, WSB1, WSB2, ZNF106